A KEGG ortholog group

Functional classification
- KEGG Orthology (KO) > Brite Hierarchies > Protein families: signaling and cellular processes > Transporters
- Transporters > Other transporters > Pores ion channels

This ortholog is ethanolamine utilization protein EutM.
KEGG ortholog K04027
Symbol: eutM

Genes in model organisms
- Escherichia coli K-12 MG1655: eutM

Cross-references
- COG: COG4577
- TC: 1.S.1.1.2

References
- Stojiljkovic I et al. Ethanolamine utilization in Salmonella typhimurium: nucleotide sequence, protein expression, and mutational analysis of the cchA cchB eutE eutJ eutG eutH gene cluster. J Bacteriol 177:1357-66 (1995) PMID:7868611
